(2Z,6Z,10Z,14E)-pentaprenyl diphosphate (cpd23175) in ModelSEED biochemistry

formula C25H42O7P2, charge -2, mass 518.0; SMILES CC(C)=CCC/C(C)=C/CC/C(C)=C\CC/C(C)=C\CC/C(C)=C\COP(=O)([O-])OP(=O)([O-])O; InChIKey JMVSBFJBMXQNJW-FZKBJVPYSA-L

Synonyms: omega, mono-E, poly-Z-pentaprenyl diphosphate; omega, mono-trans, poly-cis-pentaprenyl diphosphate

MetaCyc CPD-11978

Formed in:
- Isopentenyldiphosphate + (2Z,6Z,10E)-tetraprenyl diphosphate => PPi + (2Z,6Z,10Z,14E)-pentaprenyl diphosphate (rxn21316, EC 2.5.1.-)
Consumed in:
- Isopentenyldiphosphate + (2Z,6Z,10Z,14E)-pentaprenyl diphosphate => PPi + (2Z,6Z,10Z,14Z,18E)-hexaprenyl diphosphate (rxn21317, EC 2.5.1.-)